Pathway figure: Terpene trilactone biosynthetic pathway
Paper: Production of Terpene Trilactones from Cell and Organ Cultures of Ginkgo biloba. Hosakatte Niranjana Murthy, et al. Plants (Basel). 2024 Sep;13(18). PMC11434717, F3
Text mining of the figure suggests these Homo sapiens genes: MVK, MVD, IDS, KLHL27

Caption: Terpene trilactone biosynthetic pathway. DXS: 1-deoxy-D-xylulose-5-phosphate synthase, DXR: 1-deoxy-Dxylulose-5-phosphate reductoisomerase, MECT: 2-C-methyl-Derythritol 4-phosphate cytidyltransferase, CMEK: 4-(cytidine 50-diphospho)-2-C-methyl-D-erythritol kinase, MECS: 2-Cmethyl-D-erythritol 2,4-cyclodiphosphate synthase, HDS: 1-hydroxy-2-methyl-2-(E)-butenyl 4-diphosphate synthase, HDR: 1-hydroxy-2-methyl-2-(E)-butenyl 4-diphosphate reductase, IDI: isopentenyl-diphosphate delta-isomerase, AACT: acetoactyl-CoA thiolase, HMGS: HMG-CoA synthase, HMGR: HMG-CoA reductase, MVK: mevalonate kinase, PMK: phosphomevalonate kinase, MVD: mevalonate 5-phosphate decarboxylase, LPS: levopimaradiene synthase, CYP 450: cytochrome-P450-dependent monooxygenase. The biosynthetic pathway was created by CoralDRAW® 2021 (version: 23.1.0.389)
